Reactions recorded in ECMDB (Escherichia coli K-12 MG1655)

Oxoadipic acid + Coenzyme A + NAD <=> Glutaryl-CoA + Carbon dioxide + NADH + Hydrogen ion
Adenosine triphosphate + Coenzyme A + Succinic acid <=> ADP + Phosphate + Succinyl-CoA
Acetyl-[acyl-carrier protein] + Malonyl-[acyl-carrier protein] <=> Acetoacetyl-[acp] + Carbon dioxide + Acyl-carrier protein
(3R)-3-Hydroxydecanoyl-[acyl-carrier protein] <=> trans-Dec-2-enoyl-[acp] + Water
Glycerol 3-phosphate + NADP <=> Dihydroxyacetone phosphate + Hydrogen ion + NADPH
L-Glutamine + Water <=> L-Glutamate + Ammonia
D-Glutamine + Water <=> D-Glutamic acid + Ammonia
Adenosine triphosphate + Hydrogen selenide + Water <=> Adenosine monophosphate + Phosphoroselenoic acid + Phosphate
S-Adenosylmethionine + DNA adenine <=> S-Adenosylhomocysteine + DNA 6-methylaminopurine
3 -Oxododecanoyl-[acyl-carrier protein] + Hydrogen ion + NADPH <=> (R)-3-Hydroxydodecanoyl-[acyl-carrier protein] + NADP (PMID 21988831)
5-O-(1-Carboxyvinyl)-3-phosphoshikimate <=> Chorismate + Phosphate
S-Adenosylmethioninamine + Putrescine + Ethylenediamine <=> 5'-Methylthioadenosine + Hydrogen ion + Spermidine
Cadaverine + S-Adenosylmethioninamine => 5'-Methylthioadenosine + Hydrogen ion + Aminopropylcadaverine
D-Erythrose 4-phosphate + Water + Phosphoenolpyruvic acid <=> 2-Dehydro-3-deoxy-D-arabino-heptonate 7-phosphate + Phosphate
Thioredoxin + Phosphoadenosine phosphosulfate + Thioredoxin disulfide <=> Sulfite + Adenosine 3',5'-diphosphate
Adenosine triphosphate + Water + Pyruvic acid <=> Adenosine monophosphate + 2 Hydrogen ion + Phosphoenolpyruvic acid + Phosphate
Ammonia + NAD + 3 NADP + 2 Water <=> Nitrite + NADH + 3 NADPH + 5 Hydrogen ion
Adenosine triphosphate + L-Glutamine + tRNA(Gln) <=> Adenosine monophosphate + Pyrophosphate + Glutaminyl-tRNA
Adenosine triphosphate + L-Cysteine + tRNA(Cys) <=> Adenosine monophosphate + L-Cysteinyl-tRNA(Cys) + Pyrophosphate
3 -Oxohexadecanoyl-[acyl-carrier protein] + Hydrogen ion + NADPH <=> R-3-hydroxypalmitoyl-[acyl-carrier protein] + NADP (PMID 21988831)
Water + 5,10-Methenyltetrahydrofolate <=> N10-Formyl-THF + Hydrogen ion
Butyryl-[acp] + NAD <=> But-2-enoyl-[acyl-carrier protein] + NADH + Hydrogen ion
NAD + Water <=> Adenosine monophosphate + Nicotinamide ribotide
5 Hydrogen ion + 3 NADPH + Sulfite <=> 3 Water + Hydrogen sulfide + 3 NADP
5-Methyltetrahydrofolic acid + L-Homocysteine <=> Hydrogen ion + L-Methionine + Tetrahydrofolic acid
dATP + Thioredoxin disulfide + Water <=> Adenosine triphosphate + Thioredoxin
dGTP + Thioredoxin disulfide + Water <=> Guanosine triphosphate + Thioredoxin
Acetyl-CoA + Ribosomal-protein L-alanine <=> Coenzyme A + Ribosomal-protein N-acetyl-L-alanine
Adenosine triphosphate + Ribose <=> ADP + Hydrogen ion + D-Ribose-5-phosphate
3 -Oxohexanoyl-[acyl-carrier protein] + Hydrogen ion + NADPH <=> (R)-3-Hydroxyhexanoyl-[acyl-carrier protein] + NADP (PMID 21988831)
di-trans,octa-cis-undecaprenyl diphosphate + Water + Undecaprenyl diphosphate <=> Di-trans,poly-cis-undecaprenyl phosphate + Phosphate
2 Acetyl-CoA <=> Acetoacetyl-CoA + Coenzyme A
Glucose 1-phosphate + Hydrogen ion + Uridine triphosphate <=> Pyrophosphate + UDP-Glucose
Uridine triphosphate + Glucose 1-phosphate <=> Pyrophosphate + UDP-Glucose
Glutathione disulfide + Hydrogen ion + NADPH <=> 2 Glutathione + NADP
Cyanate + Hydrogen ion + Hydrogen carbonate <=> Carbon dioxide + Carbamic acid
Carbonic acid <=> Carbon dioxide + Water
Starch + Phosphate <=> 1,4-alpha-D-glucan + Glucose 1-phosphate
2 Hydrogen peroxide <=> 2 Water + Oxygen
3 -Oxooctadecanoyl-[acyl-carrier protein] + Hydrogen ion + NADPH <=> (R)-3-Hydroxyoctadecanoyl-[acyl-carrier protein] + NADP (PMID 21988831)
Glyoxylic acid + Hydrogen ion + NADPH + Glycolate <=> Glycolic acid + NADP
Hydrogen ion + Hydroxypyruvic acid + NADH => Glyceric acid + NAD
Arsenate ion + Glutaredoxin <=> Arsenite + Glutaredoxin disulfide + Water
D-Glucose + Ubiquinone-1 <=> Gluconolactone + Ubiquinol-8
Sorbitol-6-phosphate + NAD <=> beta-D-Fructose 6-phosphate + NADH + Hydrogen ion
CDP-diacylglycerol + Glycerol 3-phosphate <=> Cytidine monophosphate + Phosphatidylglycerophosphate
2 S-Adenosylmethionine + Uroporphyrinogen III => 2 S-Adenosylhomocysteine + Precorrin 2 + Hydrogen ion
Adenosine triphosphate + L-Serine + tRNA(Ser) <=> Adenosine monophosphate + Pyrophosphate + L-Seryl-tRNA(Ser)
3 -Oxooctanoyl-[acyl-carrier protein] + Hydrogen ion + NADPH <=> (R)-3-Hydroxyoctanoyl-[acyl-carrier protein] + NADP (PMID 21988831)
Thioredoxin + NADP <=> Thioredoxin disulfide + NADPH + Hydrogen ion
Hydrogen selenide + 3 NADP + 3 Water <=> Selenite + 3 NADPH
Isocitric acid + NADP <=> alpha-Ketoglutarate + Carbon dioxide + NADPH
Adenylsuccinic acid <=> Adenosine monophosphate + Fumaric acid
Isocitric acid <=> Glyoxylic acid + Succinic acid
Ubiquinol-8 + Acceptor <=> Ubiquinone-1 + Reduced acceptor
Dihydroneopterin triphosphate <=> Dyspropterin + Triphosphate
O-Acetylserine + Hydrogen sulfide <=> L-Cysteine + Acetic acid
3 -Oxotetradecanoyl-[acyl-carrier protein] + Hydrogen ion + NADPH <=> (R)-3-Hydroxytetradecanoyl-[acyl-carrier protein] + NADP (PMID 21988831)
Adenosine triphosphate + L-Phenylalanine + tRNA(Phe) <=> Adenosine monophosphate + L-Phenylalanyl-tRNA(Phe) + Pyrophosphate
Adenosine triphosphate + L-Threonine + tRNA(Thr) <=> Adenosine monophosphate + Pyrophosphate + L-Threonyl-tRNA(Thr)